Reaction: Sulfate + S-Glutathionyl-L-cysteine <-> Reduced glutathione + S-Sulfo-L-cysteine (SABIO-RK)